m6A-Driver: Identifying Context-Specific mRNA m6A Methylation-Driven Gene Interaction Networks
m6A-Driver: Identifying Context-Specific mRNA m6A Methylation-Driven Gene Interaction Networks. Song-Yao Zhang, et al. PLoS Comput Biol. 2016 Dec;12(12):e1005287. PMC5226821, F13

(a) Sub-mDrNet associated with Pathways in cancer. (b) Sub-mDrNet associated with Spliceosome. (c) Sub-mDrNet associated with chronic myeloid leukemia. The circle nodes are hypo mDrGenes and the triangle ones are hyper mDrGene. The orange nodes denote mDrGenes reappearing in at last two consensus networks. The yellow nodes denote mDrGenes specifically from KD-METTL3 mDrNet. The cyan nodes denote KD-METTL14 specific mDrGenes and the green ones denote WTAP specific mDrGenes. The node size and the edge width represent the frequency that they reappear in different replicates sets (RSs). Though enriched in the same pathways but the target mDrGenes are not all the same for the 3 methylation enzymes. Mean that, the 3 methylation enzymes may drive different genes to influence the same pathway.

Text mining of the figure suggests these Homo sapiens genes: HRAS, RARA, MAX, RALGDS, CREBBP, FADD, CBL, IGF1R, MYC, TPM3, LAMB1, BAX, TRAF4, ARNT2, TRAF2, VEGFA, EGFR, AKT2, ARAF, JUP, E2F1, BCL2L1, CRKL, LSM4, CCND1, SNRPE, SHC1, SF3B3, SF3B4, CDKN1A, HNRNPK, CHERP, MAPK1, HNRNPA3, CDKN1B, EFTUD2, TGFB1, ABL1, HNRNPU, SF3B1, SMAD3, DDX42, MDM2, SNRPA, SNRPC, CTBP1, WBP11, CRK, HSPA1A, AKT1, PTPN11, RELA, NFKB1, TCERG1, TGFBR2, PRPF4, SRSF1, CDK6, U2AF2, PRPF31, PUF60, RAF1
Text mining of the figure suggests these Mus musculus genes: Hras, Rara, Max, Ralgds, Crebbp, Fadd, Cbl, Igf1r, Myc, Tpm3, Lamb1, Bax, Traf4, Arnt2, Traf2, Vegfa, Egfr, Akt2, Araf, Jup, E2f1, Bcl2l1, Crkl, Lsm4, Ccnd1, Snrpe, Shc1, Sf3b3, Sf3b4, Cdkn1a, Hnrnpk, Cherp, Mapk1, Hnrnpa3, Cdkn1b, Eftud2, Tgfb1, Abl1, Hnrnpu, Sf3b1, Smad3, Ddx42, Mdm2, Snrpa, Snrpc, Ctbp1, Wbp11, Crk, Hspa1a, Akt1, Ptpn11, Rela, Nfkb1, Tcerg1, Tgfbr2, Prpf4, Srsf1, Cdk6, U2af2, Prpf31, Puf60, Raf1
